Organism: Methylobacterium nodulans (strain LMG 21967 / CNCM I-2342 / ORS 2060)

Sub-pathway: LL-2,6-diaminopimelate from (S)-tetrahydrodipicolinate (succinylase route)
Step 1 of 3: 2,3,4,5-tetrahydropyridine-2,6-dicarboxylate N-succinyltransferase, gene dapD (Mnod_1015), UniProt B8IHY5, EC 2.3.1.117
  (S)-2,3,4,5-tetrahydrodipicolinate + succinyl-CoA + H2O = (S)-2-succinylamino-6-oxoheptanedioate + CoA [RHEA:17325]
  Location: Cytoplasm
  Evidence for the pathway: by sequence model
Step 3 of 3: Succinyl-diaminopimelate desuccinylase, gene dapE (Mnod_4745), UniProt B8IFQ0, EC 3.5.1.18
  N-succinyl-(2S,6S)-2,6-diaminopimelate + H2O = (2S,6S)-2,6-diaminopimelate + succinate [RHEA:22608]
  Cofactors: Zn(2+), Co(2+)
  Evidence for the pathway: by sequence model

Sub-pathway: DL-2,6-diaminopimelate from LL-2,6-diaminopimelate
Step 1 of 1: Diaminopimelate epimerase, gene dapF (Mnod_0183), UniProt B8I9H6, EC 5.1.1.7
  (2S,6S)-2,6-diaminopimelate = meso-2,6-diaminopimelate [RHEA:15393]
  Location: Cytoplasm
  Function: Catalyzes the stereoinversion of LL-2,6-diaminopimelate (L,L-DAP) to meso-diaminopimelate (meso-DAP), a precursor of L-lysine and an essential component of the bacterial peptidoglycan.
  Evidence for the pathway: by sequence model

Pathway: L-lysine biosynthesis via DAP pathway (amino-acid biosynthesis) in Methylobacterium nodulans (strain LMG 21967 / CNCM I-2342 / ORS 2060).
